Comprehensive Review on Therapeutic Perspectives of Phytosterols in Insulin Resistance: A Mechanistic Approach
A Comprehensive Review on Therapeutic Perspectives of Phytosterols in Insulin Resistance: A Mechanistic Approach. Monisha Prasad, et al. Molecules. 2022 Mar;27(5):1595. PMC8911698, F5

Schematic mechanism of plant sterols regulating insulin signalling and inflammation. The mechanism of action of phytosterol is illustrated in the figure based on the literature available. As phytosterol is a potent antidiabetic, it enhances insulin signalling molecules, such as IR, IRS 1/2, PI3K, Akt, and AS160, which promotes GLUT4 synthesis and glucose absorption. There is still a lack of research on the effects of phytosterols on the GLUT4 translocation pathway (denoted as ?). Phytosterol also suppresses inflammatory events by inhibiting the IKK/NF-kB and c-Jun-N-terminal kinase (JNK) signalling pathways. Plant sterol-facilitated activation is indicated by a green plus symbol. The red circle denotes phytosterol’s inhibitory effect on bothinsulin signalling and inflammation.

Text mining of the figure suggests these Mus musculus genes: Src, Ve, te
